Molybdopterin biosynthesis in Cyanothece sp. (strain PCC 7425 / ATCC 29141)

Class: Cofactor biosynthesis

Member: GTP 3',8-cyclase, gene moaA (Cyan7425_0881), UniProt B8HWW4, EC 4.1.99.22
  GTP + AH2 + S-adenosyl-L-methionine = (8S)-3',8-cyclo-7,8-dihydroguanosine 5'-triphosphate + 5'-deoxyadenosine + L-methionine + A + H(+) [RHEA:49576]
  Cofactors: [4Fe-4S] cluster
  Evidence for the pathway: by sequence model
